Pathway figure: Ubiquitinated proteins involved in many immune response pathways after Mtb infection
Paper: Insights into the protein ubiquitinome in the host‒pathogen interplay during Mycobacterium tuberculosis infection. Qishun Feng, et al. Front Mol Biosci. 2025;12(NA). PMC12417728, F3
Possible Homo sapiens genes, matched automatically to the figure's text: TANK, CTSD, UVRAG, TRAF1, TRAF2, TRIM25, XIAP, ATM, PCBP2, GPX4, FTL, CYLD, LTBR, VDAC3, NCOA4, ACSL4, SLC7A11, DMXL2, GM2A, CLTC, CAMK2G, NLRP3, HMGB1, TNFAIP3

Caption: Ubiquitinated proteins involved in many immune response pathways after Mtb infection. Ubiquitinated proteins were classified into four classes: (A) autophagy; (B) lysosome; (C) NF-κB signaling pathway; (D) Necroptosis; (E) Ferroptosis; (F) Model of the regulatory functions of the ubiquitin system in host immune responses after Mtb infection. For (A–E), the red box represents upregulation of ubiquitination, the blue box represents downregulation of ubiquitination, and the yellow box represents the presence of both up- and downregulated sites, the ubiquitination sites of each protein are indicated by small spots, the numbers in parentheses indicate the ratio of upregulation or downregulation of ubiquitination
